# Rex regulon

Organism: Lawsonia intracellularis PHE/MN1-00
Source: RegPrecise 3
Regulator type: Transcription factor
Regulation mode: repressor
Size: 6 genes in 1 operons
Method: comparative genomics reconstruction; positions are relative to the first gene's start codon

Regulated operons:
Operon atpF2-atpH-atpA-atpG-atpD-atpC
  Site: TATGTTAAATGAAGCACAAG at -171 (score 4.7)
  atpF2 (LI0399): ATP synthase F0, B subunit
  atpH (LI0400): ATP synthase delta chain (EC 3.6.3.14)
  atpA (LI0401): ATP synthase alpha chain (EC 3.6.3.14)
  atpG (LI0402): ATP synthase gamma chain (EC 3.6.3.14)
  atpD (LI0403): ATP synthase beta chain (EC 3.6.3.14)
  atpC (LI0404): ATP synthase epsilon chain (EC 3.6.3.14)

Biological process: Energy metabolism
Effector: NADH
Regulator family: Rex
Regulator locus tag: LI1059
Regulog: Rex - Desulfovibrionales
